Reaction: a uridine38/39 in tRNA (MNXM6471) = a pseudouridine38/39 in tRNA (MNXM96317)
Mass and charge balanced.
Compounds:
- a uridine38/39 in tRNA (MNXM6471; metacycM:tRNA-uridine-38-39), C9H10N2O12P2*2, charge -2, SMILES [*]OP(=O)([O-])OC[C@H]1O[C@@H](N2C=CC(=O)NC2=O)[C@H](O)[C@@H]1OP(=O)([O-])O[*]
- a pseudouridine38/39 in tRNA (MNXM96317; metacycM:tRNA-pseudouridine-38-39), C9H10N2O12P2*2, charge -2, SMILES [*]OP(=O)([O-])OC[C@H]1O[C@@H](C2=CNC(=O)NC2=O)[C@H](O)[C@@H]1OP(=O)([O-])O[*]

The same reaction in each source database:
- MetaCyc: a uridine38/39 in tRNA => a pseudouridine38/39 in tRNA
- ModelSEED: tRNA-uridine-38-39 = tRNA-pseudouridine-38-39

Names: Deg1; Pus3p; RXN-12727.c; pseudouridine synthase 3; tRNA pseudouridine38/39 synthase; tRNA-uridine38/39 uracil mutase; tRNA pseudouridine(38/39) synthase
EC numbers: 5.4.99.45 (tRNA pseudouridine(38/39) synthase)
Source identifiers: MetaCyc RXN-12727, ModelSEED rxn23133
MetaNetX MNXR117716
